Reaction: 2 NADP+ + 5,6,7,8-Tetrahydrofolate <-> 2 H+ + 2 NADPH + Folate (SABIO-RK)

Lactobacillus casei: dihydrofolate reductase (EC 1.5.1.3), folA (P00381). Source: Role of the active-site carboxylate in dihydrofolate reductase: kinetic and spectroscopic studies of the aspartate 26-->asparagine mutant of the Lactobacillus casei enzyme (PMID 7893701).
  Folate + H+ + NADPH => 5,6,7,8-Tetrahydrofolate + NADP+; Kd(Folate) 7.8e-06 ± 3e-07 M
  NADPH + Folate + H+ => NADP+ + 5,6,7,8-Tetrahydrofolate; Kd(Folate) 1e-05 ± 8e-07 M
  NADPH + Folate + H+ => 5,6,7,8-Tetrahydrofolate + NADP+; recombinant; pH 5.5, 25 °C; concentration(Folate) 0.0001 to 0.0003 M, Km(Folate) 6e-07 ± 1e-07 M, concentration(NADPH) 5e-05 M
  NADPH + Folate + H+ => NADP+ + 5,6,7,8-Tetrahydrofolate; recombinant; pH 7.5, 25 °C; concentration(NADPH) 5e-05 M, kcat 0.06 ± 0.003 s^-1, concentration(Folate) 0.0001 to 0.0003 M, kcat/Km(Folate) 2000 M^-1 s^-1, Km(Folate) 2.9e-05 ± 4e-06 M
  NADPH + Folate + H+ => 5,6,7,8-Tetrahydrofolate + NADP+; concentration(NADPH) 5e-05 M, Km(Folate) 6e-07 ± 1e-07 M, concentration(Folate) 0.0001 to 0.0003 M
  Folate + NADPH + H+ => 5,6,7,8-Tetrahydrofolate + NADP+; kcat/Km(Folate) 150 M^-1 s^-1, concentration(NADPH) 5e-05 M, concentration(Folate) 0.0001 to 0.0003 M, kcat 0.0024 ± 0.0001 s^-1, Km(Folate) 1.6e-05 ± 2e-06 M
Leishmania major: dihydrofolate reductase (EC 1.5.1.3), LmjF06.0860 (P07382). Source: The roles of pteridine reductase 1 and dihydrofolate reductase-thymidylate synthase in pteridine metabolism in the protozoan parasite Leishmania major (PMID 9153248).
  Folate + H+ + NADPH => 5,6,7,8-Tetrahydrofolate + NADP+; rate law Michaelis-Menten; recombinant; pH 5, 30 °C; concentration(Folate) 0 to 4e-05 M, Km(Folate) 4.1e-06 ± 2.6e-06 M, concentration(NADPH) 0.0001 M
Leishmania major: dihydrofolate reductase (EC 1.5.1.3), PTR1 (Q01782). Source: The roles of pteridine reductase 1 and dihydrofolate reductase-thymidylate synthase in pteridine metabolism in the protozoan parasite Leishmania major (PMID 9153248).
  NADPH + H+ + Folate => 5,6,7,8-Tetrahydrofolate + NADP+; rate law Michaelis-Menten; recombinant; pH 4.7, 30 °C; concentration(Folate) 0 to 4e-05 M, Vmax 5.333e-06 ± 8.333e-07 mol s^-1 g^-1, Km(Folate) 1.6e-06 ± 3e-07 M, concentration(NADPH) 0.0001 M
  H+ + Folate + NADPH => 5,6,7,8-Tetrahydrofolate + NADP+; rate law Michaelis-Menten; recombinant; pH 6, 30 °C; concentration(Folate) 0 to 4e-05 M, Km(Folate) 2.6e-06 ± 4e-07 M, concentration(NADPH) 0.0001 M, Vmax 9.333e-06 ± 3.333e-06 mol s^-1 g^-1
  NADPH + Folate + H+ => NADP+ + 5,6,7,8-Tetrahydrofolate; rate law Michaelis-Menten; recombinant; pH 7, 30 °C; Vmax 4.833e-06 ± 6.667e-07 mol s^-1 g^-1, concentration(NADPH) 0.0001 M, Km(Folate) 8.5e-06 ± 3.4e-06 M, concentration(Folate) 0 to 4e-05 M
  H+ + Folate + NADPH => 5,6,7,8-Tetrahydrofolate + NADP+; rate law Michaelis-Menten; recombinant; pH 6, 30 °C; concentration(Folate) 4e-05 M, Vmax 9.333e-06 ± 3.333e-06 mol s^-1 g^-1, concentration(NADPH) 0 to 0.0001 M, Km(NADPH) 1.22e-05 ± 9e-07 M
  H+ + NADPH + Folate => 5,6,7,8-Tetrahydrofolate + NADP+; inhibited by Methotrexate; rate law Tight-binding inhibition; recombinant; pH 4.7, 30 °C; concentration(NADPH) 0.0001 M, Ki(Methotrexate) 2e-07 ± 2.3e-08 M, concentration(Folate) 4e-05 M
  NADPH + Folate + H+ => 5,6,7,8-Tetrahydrofolate + NADP+; inhibited by Methotrexate; rate law Tight-binding inhibition; recombinant; pH 6, 30 °C; concentration(NADPH) 0.0001 M, Ki(Methotrexate) 2.65e-07 ± 2.8e-08 M, concentration(Folate) 4e-05 M
  NADPH + Folate + H+ => NADP+ + 5,6,7,8-Tetrahydrofolate; inhibited by Methotrexate; rate law Tight-binding inhibition; recombinant; pH 7, 30 °C; Ki(Methotrexate) 8.01e-07 ± 1.72e-07 M, concentration(Folate) 4e-05 M, concentration(NADPH) 0.0001 M
  H+ + Folate + NADPH => NADP+ + 5,6,7,8-Tetrahydrofolate; rate law Michaelis-Menten; pH 6, 30 °C; concentration(Folate) 0 to 4e-05 M, Vmax 4.667e-06 ± 1.667e-06 mol s^-1 g^-1, concentration(NADPH) 0.0001 M, Km(Folate) 2.4e-06 ± 3e-07 M
  NADPH + H+ + Folate => NADP+ + 5,6,7,8-Tetrahydrofolate; rate law Michaelis-Menten; pH 6, 30 °C; Km(NADPH) 1.35e-05 ± 2.6e-06 M, concentration(Folate) 4e-05 M, Vmax 4.667e-06 ± 1.667e-06 mol s^-1 g^-1, concentration(NADPH) 0 to 0.0001 M
Leishmania major: pteridine reductase (EC 1.5.1.33), PTR1 (Q01782). Source: Leishmania major pteridine reductase 1 belongs to the short chain dehydrogenase family: stereochemical and kinetic evidence (PMID 9521731).
  H+ + Folate + NADPH => NADP+ + 5,6,7,8-Tetrahydrofolate; rate law Michaelis-Menten; recombinant; pH 7, 30 °C; concentration(Folate) 7.5e-07 to 6e-06 M, kcat/Km(Folate) 2.6e+05 ± 6e+04 M^-1 s^-1, Km(Folate) 1e-06 ± 2e-07 M, concentration(NADPH) 2e-06 to 8e-05 M, concentration(unknown compound) 3.3e-07 to 6.6e-07 M, Vmax 7.5e-06 ± 6e-07 mol s^-1 g^-1
  NADPH + Folate + H+ => NADP+ + 5,6,7,8-Tetrahydrofolate; rate law Michaelis-Menten; recombinant; pH 7, 30 °C; Vmax 7.5e-06 ± 6e-07 mol s^-1 g^-1, kcat/Km(NADPH) 1.6e+05 ± 4e+04 M^-1 s^-1, concentration(unknown compound) 3.3e-07 to 6.6e-07 M, Kd(NADPH) 3e-06 ± 1e-06 M, concentration(NADPH) 5e-06 to 4e-05 M, Km(NADPH) 1.4e-06 ± 3e-07 M, concentration(Folate) 7.5e-07 to 1.6e-05 M
  H+ + Folate + NADPH => NADP+ + 5,6,7,8-Tetrahydrofolate; rate law Competitive product inhibition; recombinant; pH 7, 30 °C; Vmax 7.5e-06 ± 6e-07 mol s^-1 g^-1, concentration(NADP+) 0 to 1e-05 M, Km(NADPH) 1.4e-06 ± 3e-07 M, Ki(NADP+) 1e-06 ± 2e-07 M, concentration(Folate) 1.6e-05 M
  NADPH + H+ + Folate => 5,6,7,8-Tetrahydrofolate + NADP+; rate law Noncompetitive product inhibition; recombinant; pH 7, 30 °C; Vmax 7.5e-06 ± 6e-07 mol s^-1 g^-1, concentration(NADPH) 9e-05 M, Km(Folate) 1e-06 ± 2e-07 M, Ki(NADP+) 1.06e-06 ± 8e-08 M, concentration(NADP+) 0 to 2.5e-06 M
  H+ + NADPH + Folate => NADP+ + 5,6,7,8-Tetrahydrofolate; inhibited by 5-Deazatetrahydrofolate; rate law Uncompetitive inhibition; recombinant; pH 7, 30 °C; Ki(5-Deazatetrahydrofolate) 3.9e-05 ± 6e-06 M, Km(NADPH) 1.4e-06 ± 3e-07 M, concentration(Folate) 1.6e-05 M, Vmax 7.5e-06 ± 6e-07 mol s^-1 g^-1, concentration(5-Deazatetrahydrofolate) 0 to 8e-05 M
  NADPH + Folate + H+ => NADP+ + 5,6,7,8-Tetrahydrofolate; inhibited by 5-Deazatetrahydrofolate; rate law Noncompetitive inhibition; recombinant; pH 7, 30 °C; concentration(NADPH) 9e-05 M, Vmax 7.5e-06 ± 6e-07 mol s^-1 g^-1, Km(Folate) 1e-06 ± 2e-07 M, Ki(5-Deazatetrahydrofolate) 4.1e-05 ± 1.2e-05 M, concentration(5-Deazatetrahydrofolate) 0 to 4e-05 M
  NADPH + Folate + H+ => 5,6,7,8-Tetrahydrofolate + NADP+
Leishmania tarentolae: dihydrofolate reductase (EC 1.5.1.3), PTR1 (P42556). Source: The roles of pteridine reductase 1 and dihydrofolate reductase-thymidylate synthase in pteridine metabolism in the protozoan parasite Leishmania major (PMID 9153248).
  H+ + NADPH + Folate => NADP+ + 5,6,7,8-Tetrahydrofolate; rate law Michaelis-Menten; recombinant; pH 6, 30 °C; concentration(NADPH) 0.0001 M, concentration(Folate) 0 to 4e-05 M, Vmax 7.667e-06 ± 1.667e-06 mol s^-1 g^-1, Km(Folate) 1.9e-06 ± 3e-07 M
  Folate + H+ + NADPH => NADP+ + 5,6,7,8-Tetrahydrofolate; rate law Michaelis-Menten; recombinant; pH 6, 30 °C; Km(NADPH) 1.46e-05 ± 1.1e-06 M, concentration(NADPH) 0 to 0.0001 M, Vmax 7.667e-06 ± 1.667e-06 mol s^-1 g^-1, concentration(Folate) 4e-05 M
  NADPH + H+ + Folate => NADP+ + 5,6,7,8-Tetrahydrofolate; inhibited by Methotrexate; rate law Tight-binding inhibition; recombinant; pH 6, 30 °C; concentration(Folate) 4e-05 M, Ki(Methotrexate) 2.48e-07 ± 2.6e-08 M, concentration(NADPH) 0.0001 M
Mus musculus: dihydrofolate reductase (EC 1.5.1.3).
  Folate + H+ + NADPH => 5,6,7,8-Tetrahydrofolate + NADP+; recombinant; pH 7; Km(NADPH) 8e-06 M, Km(Folate) 2e-06 M, concentration(NADPH) 0.0001 M, concentration(Folate) 4e-05 M
  Folate + H+ + NADPH => NADP+ + 5,6,7,8-Tetrahydrofolate; recombinant; pH 7; Km(NADPH) 3.3e-05 M, concentration(NADPH) 0.0001 M, concentration(Folate) 4e-05 M, Km(Folate) 2e-06 M
  NADPH + Folate + H+ => NADP+ + 5,6,7,8-Tetrahydrofolate; recombinant; pH 5; concentration(Folate) 4e-05 M, concentration(NADPH) 0.0001 M, Km(Folate) 2e-06 M, Km(NADPH) 3.3e-05 M
  Folate + NADPH + H+ => NADP+ + 5,6,7,8-Tetrahydrofolate; recombinant; pH 5; concentration(NADPH) 0.0001 M, concentration(Folate) 4e-05 M, Km(NADPH) 6e-05 M, Km(Folate) 2e-06 M